box C/D snoRNP complex
Organism: Saccharomyces cerevisiae S288C
Source: CYC2008 curated catalogue

Subunits:
NOP1
NOP58
SIK1
SNU13

Method: Affinity Capture-Western
References: PMID 12215523